MNXR151550: 2-Deoxy-5-keto-D-gluconate 6-phosphate aldolase

Reaction: 3-oxopropanoate + dihydroxyacetone phosphate = 2-Deoxy-5-keto-D-gluconic acid 6-phosphate
Not balanced or not checked.
EC numbers: 4.1.2.29 (5-dehydro-2-deoxyphosphogluconate aldolase)

The same reaction in each source database:
- BiGG D5KGPA (2-Deoxy-5-keto-D-gluconate 6-phosphate aldolase): Dihydroxyacetone phosphate + Malonate semialdehyde = 2-Deoxy-5-keto-D-gluconic acid 6-phosphate
